apixaban
Mus musculus, Comparative Toxicogenomics Database, MeSH C522181

Effects on cell and tissue processes:
- apixaban promotes the reaction [APC gene mutant form results in increased negative regulation of hemostasis], in Gastrointestinal Tract (PMID 24430131)
